Target: GPR83
Class: G protein-coupled receptor
Family: Class A Orphans with emerging pharmacology
Genes: human GPR83; mouse Gpr83; rat Gpr83

Ligands:
- FAM237A [FAM237A] (agonist; pKd 7.2; human; PMID 36853120)
- FAM237B [FAM237B] (agonist; pKd 7.1; human; PMID 37689599)
- PEN [Pcsk1n] (agonist; pKd 8.1; mouse; PMID 27117253)
- PEN [Pcsk1n] (agonist; pEC50 10.7; mouse; PMID 27117253)
- PEN [Pcsk1n] (agonist; pEC50 7.0; mouse; PMID 27117253)
- Zn2+ (agonist, full agonist; pEC50 5.0; mouse; PMID 23335960)